ZntR regulon
Shewanella putrefaciens CN-32, RegPrecise 3

Biological process: Zinc resistance; Cadmium resistance
Effector: Zinc ion, (Zn2+); Cadmium, ion (Cd2+)
Regulator family: MerR
Regulator locus tag: Sputcn32_3400
Regulog: ZntR - Shewanellaceae
Regulator type: Transcription factor
Regulation mode: activator
Size: 2 genes in 1 operons
Method: comparative genomics reconstruction; positions are relative to the first gene's start codon

Regulated operons:
- zntR-PF03773. Site: ACCTTGGAGTAGGCTCCAAGGT at -84 (score 7). Genes: zntR (Sputcn32_3400): Zinc resistance transcriptional regulator, MerR family; PF03773 (Sputcn32_3399): Putative permease of unknown function DUF318.
